Reaction catalysed:
- (2E,6E)-farnesyl diphosphate = (1E,4E)-germacrene B + diphosphate
Rhea reactions: (2E,6E)-farnesyl diphosphate = (1E,4E)-germacrene B + diphosphate (RHEA:25444)
Cofactors recorded on its proteins: Mg(2+) (4), Mn(2+) (3), K(+) (1)
Pathways recorded on its proteins:
- Secondary metabolite biosynthesis; terpenoid biosynthesis (3)
- Terpene metabolism; oleoresin biosynthesis (1)

Swiss-Prot proteins (4 in 3 organisms):
- Abies grandis (Grand fir) (Pinus grandis): ag4 (O64404)
- Cannabis sativa (Hemp) (Marijuana): TPS16CC (A0A4Y5L9K3)
- Solanum habrochaites (Wild tomato) (Lycopersicon hirsutum): TPS9 (G8H5M7), SSTLH1 (Q9FQ27)

This is EC 4.2.3.71, (E,E)-germacrene B synthase.
Class: Lyases (EC 4.-.-.-) > Carbon-oxygen lyases (EC 4.2.-.-) > Acting on phosphates (EC 4.2.3.-)
